Type: phenotype
Organism: Homo sapiens

Curated causal relations that act on it:
AP-4 Adaptor complex (complex: AP4B1, AP4M1, AP4S1, AP4E1) up-regulates [this phenotype] (indirect).
  Evidence (PMID 23167973; Homo sapiens): The adaptor proteins (APs) are a family of five heterotetrameric complexes with important functions in vesicle trafficking. The predominant steady-state localization of a sorting adaptor usually indicates the donor compartment of the mediated transport step, suggesting that AP-4 is involved in sorting at the TGN. The simplest model that emerges from these findings suggests that AP-4 mediates anterograde trafficking between the TGN and an endosomal compartment (Figure 1).

AP-5 Adaptor complex (complex: AP5Z1, AP5B1, AP5M1, AP5S1) up-regulates [this phenotype] (indirect).
  Evidence (PMID 29381698; Homo sapiens): Together, our findings suggest that AP-5 functions in a novel sorting step out of late endosomes, acting as a backup pathway for retromer.

ARF1 (ADP-ribosylation factor 1) up-regulates [this phenotype] (indirect).
  Evidence (PMID 14973189): ADP-ribosylation factors (ARF) are 20-kDa GTPases of the ras superfamily that regulate vesicular transport in eukaryotic cells. There are three classes of ARFs: class I (ARF1–3), which function in endoplasmic reticulum-Golgi trafficking; the much less studied class II (ARF4–5); and class III (ARF6), with significant roles in endocytotic pathways and cytoskeletal dynamics near the cell surface

ARF3 (ADP-ribosylation factor 3) up-regulates [this phenotype] (indirect).
  Evidence (PMID 14973189): ADP-ribosylation factors (ARF) are 20-kDa GTPases of the ras superfamily that regulate vesicular transport in eukaryotic cells. There are three classes of ARFs: class I (ARF1–3), which function in endoplasmic reticulum-Golgi trafficking; the much less studied class II (ARF4–5); and class III (ARF6), with significant roles in endocytotic pathways and cytoskeletal dynamics near the cell surface

ARF4 (ADP-ribosylation factor 4) up-regulates [this phenotype] (indirect).
  Evidence (PMID 14973189): ADP-ribosylation factors (ARF) are 20-kDa GTPases of the ras superfamily that regulate vesicular transport in eukaryotic cells. There are three classes of ARFs: class I (ARF1–3), which function in endoplasmic reticulum-Golgi trafficking; the much less studied class II (ARF4–5); and class III (ARF6), with significant roles in endocytotic pathways and cytoskeletal dynamics near the cell surface

ARF5 (ADP-ribosylation factor 5) up-regulates [this phenotype] (indirect).
  Evidence (PMID 14973189): ADP-ribosylation factors (ARF) are 20-kDa GTPases of the ras superfamily that regulate vesicular transport in eukaryotic cells. There are three classes of ARFs: class I (ARF1–3), which function in endoplasmic reticulum-Golgi trafficking; the much less studied class II (ARF4–5); and class III (ARF6), with significant roles in endocytotic pathways and cytoskeletal dynamics near the cell surface

ARF6 (ADP-ribosylation factor 6) up-regulates [this phenotype] (indirect).
  Evidence (PMID 14973189): ADP-ribosylation factors (ARF) are 20-kDa GTPases of the ras superfamily that regulate vesicular transport in eukaryotic cells. There are three classes of ARFs: class I (ARF1–3), which function in endoplasmic reticulum-Golgi trafficking; the much less studied class II (ARF4–5); and class III (ARF6), with significant roles in endocytotic pathways and cytoskeletal dynamics near the cell surface

COPII vesicle (complex: SEC16A, SEC24D, SEC31A, SEC24A, SEC24B, SEC24C, SEC13, SEC23A, SEC23B, SEC31B) up-regulates [this phenotype] (indirect).
  Evidence (PMID 30605680; Homo sapiens): Coat protein complex (COP) II vesicles export newly synthesized secretory proteins from the endoplasmic reticulum (ER)

NRZ complex (complex: NBAS, ZW10, RINT1) up-regulates [this phenotype] (indirect).
  Evidence (PMID 25364732): NRZ complex, which comprises NAG, RINT1, and ZW10, is also involved in Golgi-to-ER retrograde transport, but each component of the complex has diverse cellular functions including endosome-to-Golgi transport, cytokinesis, cell cycle checkpoint, autophagy, and mRNA decay.

Regulated entity: Vesicle_transport
Identifier: SIGNOR-PH172